flavone/flavonol reductase
KEGG ortholog K26176
Symbol: flr

Reactions catalysed:
- Apigenin <=> Naringenin (R13066)
- Quercetin <=> Taxifolin (R13067)
- Kaempferol <=> Dihydrokaempferol (R13068)
- Luteolin <=> Eriodictyol (R13069)

Pathways:
- Degradation of flavonoids (map00946)
- Metabolic pathways (map01100)

Modules:
- Flavone degradation, luteolin/apigenin => DHCA/phloretate (M00967)

Cross-references:
- COG: COG0655

References:
- Yang G et al. Discovery of an ene-reductase for initiating flavone and flavonol catabolism in gut bacteria. Nat Commun 12:790 (2021) PMID:33542233
